Caption: Schematic representation of the synthesis of H2S and ethylene and its association with the S-assimilation pathway. In plants, absorption of S occurs through uptake of SO42− from the soil by roots. The assimilatory pathway is activated to produce APS from SO42− under catalysis by ATP-S, which is in turn reduced to SO32− via APR. Afterward, SO32− is reduced to S2−, which is used to produce H2S via catalysis by chloroplast-localized sulfite reductase. The subsequent catalyzation of S2− by OASTL yields Cys, which is the first stable compound in the S-assimilation pathway and the precursor for GSH and Met. Met is converted to SAM by SAM synthetase, from which ACC is synthesized by ACS, degradation of which by the ACO enzyme yields ethylene. Ethylene-induced H2S in turn regulates ethylene biosynthesis via the persulfidation of ACO. H2S can also be generated through degradation of Cys or through biosynthesis in mitochondria and cytosol by the enzymes CS, CAS, LCD, and DCD. Activity of LCD and DCD in the cytosol is accompanied by formation of pyruvate and NH3. ACC, 1-aminocyclopropane-1-carboxylic acid; ACO, ACC oxidase; ACS, ACC synthase; APR, APS reductase; APS, adenosine 5-phosphosulfate; ATP-S, ATP-sulfurylase; CAS, β-cyanoalanine synthase; Cys, cysteine; CS, cysteine synthase; DCD, D-cysteine desulfhydrase; GSH, glutathione reductase; LCD, L-cysteine desulfhydrase; NH3, ammonia; Met, methionine; S, sulfur; SAM, S-adenosyl methionine; SO42−, sulfate; SO32−, sulfite; S2−, sulfide; SiR, sulfide reductase; OASTL, O-acetylserine (thiol)-lyase. Blue arrows indicate upregulation and downregulation.
Paper: The Functional Interplay between Ethylene, Hydrogen Sulfide, and Sulfur in Plant Heat Stress Tolerance. Zebus Sehar, et al. Biomolecules. 2022 May;12(5):678. PMC9138313, F1
Pathway figure: Functional Interplay between Ethylene, Hydrogen Sulfide, and Sulfur in Plant Heat Stress Tolerance
